The Bacterial Disease Resistance and Oomycete Disease Susceptibility Protein, PIMP1 (PIMP1) Family (TC 9.B.56)
============================================================

Transporter Classification Database family. Class 9: Incompletely Characterized Transport Systems; subclass 9.B: Putative transport proteins.

These proteins are required for defense responses to Xanthomonas campestris pv. vesicatoria (Xcv). In heterologous systems, they confers resistance to bacterial pathogens such as Pseudomonas syringae pv. tomato but susceptibility to pathogenic oomycetes such as Hylaloperonospora parasitica when expressed in Arabidopsis thaliana or Capsicum annuum (Bell pepper) (Hong et al. 2008). May be involved in the regulation of responses to bitoic and abiotic stresses (Hong and Hwang 2009). These proteins belong to the DUF588 or MARVEL superfamily. MARVEL domain-containing proteins are often found in lipid-associating proteins such as Occludin and MAL family proteins.